C1b-C2a:C6a-*:C1b-C2b; C1b-C2b:*-*:C1b+C8y-C2a+C8y
KEGG reaction class RC03545 (atom-type changes at the reaction centre, the different atoms and the matched atoms)

Substrate-product pairs
  Heme / Harderoheme III
  Fe-coproporphyrin III / Harderoheme III

Reactions
  Fe-coproporphyrin III + Hydrogen peroxide <=> Harderoheme III + CO2 + 2 H2O (R12454)
  Harderoheme III + Hydrogen peroxide <=> Heme + CO2 + 2 H2O (R12455)
